# DCC
Type: protein
Organism: Homo sapiens
Identifier: P43146
Protein name: Netrin receptor DCC

Curated causal relations that act on it:
NTN1 (Netrin-1) up-regulates the activity of DCC by binding.
  Evidence (PMID 25881791; Homo sapiens, nervous system): DCC (Deleted in Colorectal Cancer) is a single-pass transmembrane protein that belongs to the immunoglobulin superfamily. It was originally identified as a prognostic tumor marker and then subsequently found to be a receptor for netrin-1. DCC plays a key role in axon guidance and also in a number of other important cellular processes.

TRIO (Triple functional domain protein) up-regulates the quantity of DCC by binding.
  Evidence (PMID 23230270; Rattus norvegicus, cerebral cortical neuron): TrioY2622 is required for both netrin-1-induced activation of Rac1 and enhanced association with DCC. Phosphorylation of Trio at Tyr2622 participates in maintaining the level of surface DCC at the growth cone plasma membrane leading to axon outgrowth. Therefore, we propose that TrioY2622 is essential for the proper assembly and stability of the DCC/Trio signaling complex at the cell surface of growth cones in order to mediate netrin-1-induced cortical axon outgrowth.

FYN (Tyrosine-protein kinase Fyn) up-regulates the activity of DCC by phosphorylation at Tyr1261 (PTLESAQyPGILPSP), Tyr1420 (TEDSANVyEQDDLSE).
  Evidence (PMID 15557120; Mus musculus, N1E-115 cell): Fyn tyrosine kinase, but not Src, regulates the phosphorylation of DCC in N1E-115 neuroblastoma cells.Both DCC phosphorylation and Netrin-1-induced axon outgrowth are impaired in Fyn(-/-) CN and spinal cord explants. We propose that DCC is regulated by tyrosine phosphorylation and that Fyn is essential for the response of axons to Netrin-1. these results show that DCC is phosphorylated by Fyn, but not Src, in N1E-115 cells, and that tyrosines 1261 and 1418 are the major phosphorylation sites of Fyn in vivo.

MYO10 (Unconventional myosin-X) up-regulates the quantity of DCC by relocalization.
  Evidence (PMID 17237772; Mus musculus, neuron): Here, we provide evidence for the involvement of the unconventional myosin X (Myo X) in netrin-1 function. We find that Myo X interacts with the netrin receptor deleted in colorectal cancer (DCC) and neogenin, a DCC-related protein. Expression of Myo X redistributes DCC to the cell periphery or to the tips of neurites, whereas its silencing prevents DCC distribution in neurites. Moreover, expression of DCC, but not neogenin, stimulates Myo X-mediated formation and elongation of filopodia, suggesting that Myo X function may be differentially regulated by DCC and neogenin.

SOX9 (Transcription factor SOX-9) increases the expression of DCC by transcriptional regulation (indirect).
  Evidence (PMID 19745029; Homo sapiens, chondrocyte cell line): Promoter analysis and transfection studies showed that the up-regulation of DCC in OA chondrocytes may be mediated by the transcription factors Sox9 and AP-2.

TFAP2A (Transcription factor AP-2-alpha) increases the expression of DCC by transcriptional regulation (indirect).
  Evidence (PMID 19745029; Homo sapiens): Promoter analysis and transfection studies showed that the up-regulation of DCC in OA chondrocytes may be mediated by the transcription factors Sox9 and AP-2.

UNC5 (protein family: UNC5C, UNC5D, UNC5A, UNC5B) down-regulates the activity of DCC by binding.
  Evidence (PMID 25881791; Homo sapiens, nervous system): In the presence of netrin-1, UNC5 co-immuno-precipitates with DCC, suggesting the formation of a ternary complex of netrin-1 with ecto-domains of DCC and UNC5. DCC binding to netrin-1 alone leads to axon attraction. Importantly, DCC has the ability to switch the netrin-1-mediated responses from attraction to repulsion when another receptor UNC5 co-exists. DCC binding to netrin-1 alone leads to axon attraction. Importantly, DCC has the ability to switch the netrin-1-mediated responses from attraction to repulsion when another receptor UNC5 co-exists.

UNC5A (Netrin receptor UNC5A) down-regulates the activity of DCC by binding.
  Evidence (PMID 25881791; Homo sapiens, nervous system): In the presence of netrin-1, UNC5 co-immuno-precipitates with DCC, suggesting the formation of a ternary complex of netrin-1 with ecto-domains of DCC and UNC5. DCC binding to netrin-1 alone leads to axon attraction. Importantly, DCC has the ability to switch the netrin-1-mediated responses from attraction to repulsion when another receptor UNC5 co-exists. DCC binding to netrin-1 alone leads to axon attraction. Importantly, DCC has the ability to switch the netrin-1-mediated responses from attraction to repulsion when another receptor UNC5 co-exists.

UNC5B (Netrin receptor UNC5B) down-regulates the activity of DCC by binding.
  Evidence (PMID 25881791; Homo sapiens, nervous system): In the presence of netrin-1, UNC5 co-immuno-precipitates with DCC, suggesting the formation of a ternary complex of netrin-1 with ecto-domains of DCC and UNC5. DCC binding to netrin-1 alone leads to axon attraction. Importantly, DCC has the ability to switch the netrin-1-mediated responses from attraction to repulsion when another receptor UNC5 co-exists. DCC binding to netrin-1 alone leads to axon attraction. Importantly, DCC has the ability to switch the netrin-1-mediated responses from attraction to repulsion when another receptor UNC5 co-exists.

UNC5C (Netrin receptor UNC5C) down-regulates the activity of DCC by binding.
  Evidence (PMID 25881791; Homo sapiens, nervous system): In the presence of netrin-1, UNC5 co-immuno-precipitates with DCC, suggesting the formation of a ternary complex of netrin-1 with ecto-domains of DCC and UNC5. DCC binding to netrin-1 alone leads to axon attraction. Importantly, DCC has the ability to switch the netrin-1-mediated responses from attraction to repulsion when another receptor UNC5 co-exists. DCC binding to netrin-1 alone leads to axon attraction. Importantly, DCC has the ability to switch the netrin-1-mediated responses from attraction to repulsion when another receptor UNC5 co-exists.

UNC5D (Netrin receptor UNC5D) down-regulates the activity of DCC by binding.
  Evidence (PMID 25881791; Homo sapiens, nervous system): In the presence of netrin-1, UNC5 co-immuno-precipitates with DCC, suggesting the formation of a ternary complex of netrin-1 with ecto-domains of DCC and UNC5. DCC binding to netrin-1 alone leads to axon attraction. Importantly, DCC has the ability to switch the netrin-1-mediated responses from attraction to repulsion when another receptor UNC5 co-exists. DCC binding to netrin-1 alone leads to axon attraction. Importantly, DCC has the ability to switch the netrin-1-mediated responses from attraction to repulsion when another receptor UNC5 co-exists.